Pathway figure: Moonlighting of mitotic regulators in cilium disassembly
Paper: Moonlighting of mitotic regulators in cilium disassembly. Cenna Doornbos, et al. Cell Mol Life Sci. 2021;78(11):4955-4972. PMC8233288, F2
Candidate Homo sapiens genes, from OCR of the figure and alias matching: WNT5A, CALM1, BORA, NEDD9, NDEL1, PLK1, AURKA, NDE1, FZD1, CDK5, MAD2L1, BUB1B, BUB1, CDC14A, PCM1, KIF2A, HDAC6, HIF1A, DVL2, MCC, BUB3, PTP4A3, CEP41, INVS, FZR1, CDC20, UBE2C, NEK1, APC, CPAP, CCP110, NEK2, KIF24, VDAC3, TTK
Candidate Mus musculus genes, from OCR of the figure and alias matching: Wnt5a, Calm1, Bora, Nedd9, Ndel1, Plk1, Aurka, Nde1, Fzd1, Cdk5, Mad2l1, Bub1b, Bub1, Cdc14a, Pcm1, Kif2a, Hdac6, Hif1a, Dvl2, Mcc, Bub3, Ptp4a3, Cep41, Invs, Fzr1, Cdc20, Ube2c, Nek1, Apc, Cpap, Ccp110, Nek2, Kif24, Vdac3, Ttk

Caption: Ciliary disassembly mechanism. a A schematic representation of ciliary resorption versus ciliary excision. b The core axis of ciliary disassembly is regulated through the NEDD9/AURKA/HDAC6 pathway that drives ciliary resorption. This axis can be stimulated by the mitochondria, extracellular WNT signalling and cell cycle regulators. The criteria for a protein to be considered a ciliary resorption protein, and to be included in this schematic overview, the protein has to influence ciliary length during disassembly, but is not involved in ciliary excision or budding. All of these proteins with a confirmed role in ciliary resorption are shown in blue. In addition to these, proteins shown in grey and with dotted lines indicate known interactors of these resorption proteins, but which have not yet been investigated in the context of ciliary resorption specifically. PLK1 both stimulates and inhibits ciliary resorption by phosphorylation of a wide variety of targets. The APC/C stimulates ciliary resorption when activated by CDC20. For CENPJ, the exact role in ciliary resorption remains elusive
